A drug

Properties
Formula: C7H11N3O3
Exact mass: 185.0800
Mol weight: 185.18

Efficacy
Antibacterial, Amebicide, Antiprotozoal, DNA synthesis inhibitor

Diseases
Bacterial vaginosis
Trichomoniasis

Targets
DNA

Class
Antiparasitic
DG01884  Imidazole antiprotozoal

This drug is Secnidazole (USAN/INN).
KEGG drug D07353
Also called: Secnidal (TN); Solosec (TN)

Classification
Anatomical Therapeutic Chemical (ATC) classification > P ANTIPARASITIC PRODUCTS, INSECTICIDES AND REPELLENTS > P01 ANTIPROTOZOALS > P01A AGENTS AGAINST AMOEBIASIS AND OTHER PROTOZOAL DISEASES > P01AB Nitroimidazole derivatives > P01AB07 Secnidazole
USP drug classification > Antibacterials > Antibacterials, Other > Secnidazole
Drug groups > Antiparasitic > DG01884  Imidazole antiprotozoal
Antimicrobials > Antiparasitics > Agents against Amebiasis and other antiprotozoals > Nitroimidazole derivatives
New drug approvals in the USA [br08319.html] > New molecular entities and new therapeutic biological products
New drug approvals in the USA, Europe and Japan [br08328.html] > Approval dates by FDA, EMA and PMDA

Comment
Nitroimidazole derivative
ATC code: P01AB07
Product: D07353<US>

Cross-references
CAS: 3366-95-8
PubChem: 51091690
ChEBI: 140628
LigandBox: D07353
J-GLOBAL: J7.723B
